Chitin synthase 1 inhibition leading to mortality
Adverse outcome pathway 360, AOP-Wiki. Short name: CHS-1 inhibition leading to mortality
OECD status: WPHA/WNT Endorsed

Abstract:
In order to grow and develop, arthropods need to shed their exoskeleton (or cuticle) periodically and replace it with a new one in a process called molting. Successful molting, and therefore a successful development necessitates stability and integrity of the cuticle to support muscular contractions involved in the shedding of the old cuticle. The integrity of the cuticle is largely dependent on the N-acetylglucosamine (GlcNAc) polymer chitin. Therefore, arthropods heavily rely on chitin synthesis as chitin is one of the main constituents of the cuticle. The cuticular chitin synthase (CHS-1) is the key enzyme in the biosynthetic pathway and arthropods are therefore especially dependent on its proper function. The present AOP describes the effects of chemical inhibition of the cuticular chitin synthase (CHS-1) on the molting process leading to increased mortality in arthropods. Inhibition of CHS-1 is the molecular initiating event and leads to a decreased chitin content in the arthropod cuticle which leaves the organism immature at the stage for ecdysis. This phenomenon can be described as premature molting. The organism eventually dies due to being stuck in the old cuticle or due to the consequences of a weak exoskeleton after ecdysis. The AOP is considered to be very consistent. Essentiality of key events was rated as high for every key event and the biological plausibility was rated as high for the whole AOP. However, there does not exist very much empirical evidence that allows to draw a representative conclusion on dose concordance along the AOP whereas time concordance can be supported by knockdown studies of CHS-1. Therefore, empirical evidence was considered to be moderate and the quantitative understanding was considered to be low. The overall confidence in the AOP was valued as moderate. The present AOP will guide assay development for further experimental studies by revealing data and knowledge gaps. One of its primary applications will also be providing guidance in screening strategies in order to identify chemicals directly interacting with CHS-1.

Events in order:
1. Molecular initiating event: Inhibition, Chitin synthase 1 [molecular level]
2. Key event: Decrease, Cuticular chitin content [tissue level]
3. Key event: Increase, Premature molting [individual level]
4. Adverse outcome: Increase, Mortality [individual level]

Causal links:
- Inhibition, Chitin synthase 1 -> Decrease, Cuticular chitin content (adjacent, evidence moderate, quantitative understanding low)
- Decrease, Cuticular chitin content -> Increase, Premature molting (adjacent, evidence moderate, quantitative understanding low)
- Increase, Premature molting -> Increase, Mortality (adjacent, evidence moderate, quantitative understanding low)

Prototypical stressors: Polyoxin B (CAS 19396-06-6); Polyoxin D; Nikkomycins (CAS 59456-70-1); Captan (CAS 133-06-2); Captafol (CAS 2425-06-1); Folpet (CAS 133-07-3)

Taxa (evidence): Pieris brassicae (high), Anopheles gambiae (high), Lucilia cuprina (high), Tribolium castaneum (high), Bombyx mori (high), Anopheles quadrimaculatus (high), Trichoplusia ni (high), Artemia salina (high), Daphnia magna (high), Hyalophora cecropia (high), Ostrinia nubilalis (high), Bradysia hygida (moderate), Mamestra brassicae (moderate), Chilo suppressalis (moderate), Locusta migratoria (moderate), Nilaparvata lugens (moderate), Aphis glycines (moderate), Lepeophtheirus salmonis (moderate), Panonychus citri (moderate), Grapholita molesta (moderate), Ectropis obliqua (moderate), Tigriopus japonicus (moderate)
Life stages: Larvae (high), Juvenile (high), Adult (moderate)
Sex: Unspecific (moderate)

Background:
Arthropods (including insects, crustaceans and arachnids) need to shed their exoskeleton in order to grow and reproduce. This process, also called molting or ecdysis, is mediated by behavioural mechanisms which involve the skeletal muscles (Ayali 2009; Song et al. 2017a). In order to properly shed its cuticle, the organism needs to possess a newly synthesized cuticle that possesses a certain integrity to support this process. Since chitin is a major constituent of the cuticle, it contributes substantially to its integrity (Cohen 2001; Vincent and Wegst 2004). Chitin is synthesized from uridine diphosphate-N-Acetylglucosamine (UDP-GlcNAc) in a polymerization reaction by the transmembrane enzyme chitin synthase isoform 1 (CHS-1). CHS-1 is localized on the apical side in the cuticular epithelium.
Since chitin and the process of chitin synthesis does not occur in vertebrates, it can and has been exploited for the design of pest controlling agents. Inhibitors of chitin synthesis may not only be of use for the control of unwanted arthropods and fungi, they may also pose a risk for beneficial arthropods such as insects and crustaceans. Disruption of chitin synthesis or the endocrine mechanisms controlling molting generally lead to a disruption of ecdysis (Merzendorfer et al. 2012; Song et al. 2017a; Song et al. 2017b). If the amount of chitin in the cuticle decreases, the affected organism may not be able to molt properly and will most probably die of starvation or suffocation (Camp et al. 2014; Song et al. 2017a). Alternatively, if molting is completed despite an immature cuticle, the organism may be deformed and die as a consequence of a weak cuticle.
Therefore, the present AOP should build the basis of a mechanistic approach for the systematic evaluation and the risk assessment of chemicals interfering with chitin synthesis by directly inhibiting CHS-1.

Evidence for chemical initiation (Inhibition, Chitin synthase 1):
Stressors known to competitively inhibit CHS1 are polyoxin B, polyoxin D and Nikkomycin Z (Cohen and Casida 1982; Cohen and Casida 1990; Zhang and Yan Zhu 2013). There may also be stressors that inhibit CHS-1 in a non-competitive manner which may become apparent in further characterization efforts of this MIE. There is also a study that reports inhibition of CHS-1 by the phthalimide fungicide captan (Cohen and Casida 1982). However, it remains elusive if the observed inhibition is due to specific interaction with the enzyme or due to unspecific protein binding which is the predominant mode of action of phthalimides (Lukens and Sisler 1958).

Regulatory relevance (Increase, Mortality):
The Adverse Outcome is highly significant from a regulatory point of view. It is employed as regulatory endpoint in most studies assessing the toxicity of stressors.

Domain of applicability:
Taxonomic: Since the whole phylum of arthropods is dependent on the synthesis of chitin to molt successfully, it is extremely likely that the AOP is applicable to all arthropods. Effect data along the AOP exist from Dipteran, Lepidopteran and Coleopteran insect species as well as from Branchiopods and Anostracans of the crustacea. Although data is limited, KEs seem to be well conserved across taxa, as shown in available studies with specific stressors known to inhibit CHS and in studies where CHS-1 was knocked down by RNA interference. However, due to limited data availability, it was not possible to cover whole taxa but rather single species in the assessment of KEs. Alignment of amino acid residues in the catalytic center of CHS-1 using the Sequence Alignment to Predict Across Species Susceptibility tool (SeqAPASS, https://seqapass.epa.gov/seqapass, LaLone et al. 2016), confirmed structural and functional conservation in various insect, arachnid and crustacean species, strenghtening the evidence for the applicability domain to be the whole phylum of arthropods. However, taxonomic applicability may not only be defined by structural conservation of the protein sequence. So the evidence for the taxonomic applicability for species with support only from sequence alignment was judged as moderate, whereas evidence for species with support from sequence alignment and effect data was judged as high.
Life stage: The AOP is applicable for organisms undergoing continuous molt cycles. As insects do not molt in their adulthood, the AOP is only applicable for larval and pupal stages of insects. Crustaceans and arachnids grow and molt throughout their lifetime (Passano 1961; Uhl et al. 2015), which makes the AOP applicable to all life stages, where juvenile life stages might be more susceptible to chemical perturbations due to higher growth rate and therefore more frequent molting.
Sex: The AOP is applicable to all sexes.
Chemical: Substances known to trigger the MIE and leading to the AO are of the family of pyrimidine nucleosides (e.g. polyoxin D, polyoxin B and nikkomycin Z) (Osada 2019). There also exists evidence for phthalimides (captan, captafol and folpet) to inhibit CHS-1 activity and to decrease the cuticular chitin content in vitro (Cohen and Casida 1982; Gelman and Borkovec 1986). However, as these substances are known to covalently bind to thiol groups in proteins (Lukens and Sisler 1958), it is not clear if the inhibition is due to specific CHS-1 inhibition or due to unspecific protein binding.

Essentiality of the key events:
The essentiality of all key events was considered as high. Essentiality evaluations were mainly based on specifically designed studies demonstrating the expected effect pattern predicted by the AOP to occur after knockdown of CHS-1.
Inhibition, Chitin synthase 1 (High): Knockdown of the cuticular chitin synthase leads to the expected pattern of effects described in this AOP. It decreases the cuticular chitin content and leads to premature molting associated mortality in insects (Arakane et al. 2005; X. Zhang et al. 2010; Li et al. 2017; Zhai et al. 2017). If the cuticular chitin content was not directly measured as endpoint, knockdown of the CHS-1 led directly to the occurrence of premature molting associated increase of mortality (Chen et al. 2008; X. Zhang et al. 2010; Wang et al. 2012; Yang et al. 2013; Shang et al. 2016; Mohammed et al. 2017; Wang et al. 2019; Ye et al. 2019; Ullah et al. 2020)
Decrease, Cuticular chitin content (High): Abolishment of the cuticular chitin synthesis through knockdown of CHS-1 leads to premature molting associated mortality (Arakane et al. 2005; X. Zhang et al. 2010; Li et al. 2017; Zhai et al. 2017). By knocking down the UDP-GlcNAc pyrophosphorylase (UAP), which catalyzes the last sugar conversion before the polymerization to chitin, it was shown that reduced chitin content leads to the same outcome as the knockdown of CHS-1. Namely premature molting and increased mortality (Arakane et al. 2011; Liu et al. 2013). Knockdown of trehalase genes, which constitutes the start of the chitin synthetic pathway and convert trehalose to glucose, leads to a similar pattern of effects, namely decreased cuticular chitin content and premature molting associated mortality (Chen et al. 2010; Shi et al. 2016).
Increase, Premature molting (High): Several studies show that premature molting is a direct consequence of decreased chitin synthesis and leads to increased mortality. The KE is consistently listed as cause for mortality when CHS-1 is knocked down throughout a number of studies (Arakane et al. 2005; Chen et al. 2008; J. Zhang et al. 2010; X. Zhang et al. 2010; Wang et al. 2012; Yang et al. 2013; Shang et al. 2016; Li et al. 2017; Mohammed et al. 2017; Zhai et al. 2017; Wang et al. 2019; Ye et al. 2019).
Increase, Mortality (High): Increased mortality was observed in all of the abovementioned studies.

Weight of evidence:
Biological Plausibility: The biosynthesis of chitin is well characterized and is conserved among arthropods. Although the exact mode of action of chitin synthases remains elusive, it is widely accepted and well established that the chitin synthase is the key enzyme in the pathway, polymerizing chitin using UDP-N-Acetylglucosamine as substrate (Merzendorfer and Zimoch 2003).
Arthropod cuticles mostly consist of chitin embedded into a matrix of cuticular proteins. It is therefore widely accepted that chitin contributes crucially to the quality and function of the cuticle (Reynolds 1987; Muthukrishnan et al. 2012). The molting process requires the new cuticle to be strong enough to withstand the stresses of ecdysis.
During ecdysis, arthropods pause food intake and growth. If ecdysis is initiated before the new cuticle is strong enough, the organism likely dies of starvation or growth arrest (Song, Villeneuve, et al. 2017). It was also reported that certain arthropods pause respiration during ecdysis, which may lead to suffocation (Camp et al. 2014).
Based on the well-established biological knowledge on the processes this AOP bases on, the biological plausibility for all KER was rated as high.
Empirical Evidence: Empirical evidence assessment was conducted on the basis of in vitro and in vivo experiments performed with stressors affecting key events throughout the AOP. Studies showed that the key events are affected by model stressors such as Polyoxin D and Nikkomycin Z, which are able to competitively inhibit CHS1 (Endo et al. 1970). Several studies provide evidence that polyoxin B, polyoxin D and nikkomycin Z trigger the MIE in cell free systems of coleopteran, lepidopteran and dipteran insect species (Cohen 1982; Turnbull and Howells 1982; Kuwano and Cohen 1984; Cohen and Casida 1990; Zhang and Yan Zhu 2013). Also the cuticular chitin content was shown to be decreased by polyoxin D and nikkomycin Z in lepidopteran and dipteran species as well as in the crustacean Artemia salina (Gijswijt et al. 1979; Calcott and Fatig 1984; Gelman and Borkovec 1986; Zhuo et al. 2014). The AO is supported by in vivo studies with polyoxin D and nikkomycin Z in dipteran insects and Daphnia magna (Tellam et al. 2000; Tellam and Eisemann 2000; Zhu et al. 2007; Zhang and Yan Zhu 2013; New Zealand Environmental Protection Authority 2015). A major data gap constitutes the absence of data covering the KE “Increase, premature molting”. This KE is mentioned in some studies but never assessed as an individual endpoint (Gijswijt et al. 1979; Tellam et al. 2000). Another major data gap is the lacking quantitative data for KERs. As endpoints were only measured as individual endpoints and not in sequence, it makes it nearly impossible to evaluate the dose for the KEs and KERs. However, data from studies where CHS-1 was knocked down are able to support temporal concordance for all KERs. Knockdown of CHS-1 led to decreased chitin content and subsequently to premature molting associated mortality (Arakane et al., 2005; Li et al., 2017). Based on the major data gaps and therefore the lacking information on dose concordance as well as the given time concordance, empirical evidence was evaluated to be moderate for the whole AOP.
Overall confidence in the AOP: Both, essentiality of KEs and the biological plausibility of the whole AOP were considered to be high. However, due to missing quantitative data and the lack of evidence for dose concordance, empirical evidence was judged to be moderate. Therefore the overall confidence in the AOP was evaluated as moderate.

Quantitative considerations:
Quantitative data are limited for all KER and therefore the whole AOP. Therefore, predictions on the occurrence of downstream KE and the AO on the basis of the occurrence of upstream KEs is not readily feasible. Quantitative understanding of the AOP was therefore considered to be low.

Potential applications:
Arthropods are responsible for many functions in terrestrial as well as aquatic ecosystems and are therefore jointly responsible for ecosystem health (Seastedt and Crossley 1984; Losey and Vaughan 2006; LeBlanc 2007). Therefore, it is important to develop AOPs which enhance the mechanistic knowledge on chemicals, such as chitin synthesis inhibitors, which may pose a risk to non-target arthropods. Those AOPs will contribute to the systematic use of mechanistic data to preserve beneficial arthropod populations and ecosystem health.
The present AOP will help to guide future experimental studies by identifying data gaps. This will lead to the identification and development suitable bioassays in order to populate the AOP with (quantitative) experimental data which may allow for predictions of regulatory relevant endpoints on the basis of the occurrence of the MIE.
The present AOP may also guide screening strategies in order to identify chemicals inhibiting CHS-1. The identified substances may then be prioritized and undergo a thorough hazard assessment.
As there already exist approaches to assess mixture toxicity using the AOP framework (Altenburger et al. 2012; Beyer et al. 2014), the present AOP could be employed for the effect assessment of mixtures of chemicals that share the same KEs (e.g. AOP #361, aopwiki.org/aops/361, AOP #358, aopwiki.org/aops/358, and AOP #359, aopwiki.org/aops/359).

References:
Altenburger R, Scholz S, Schmitt-Jansen M, Busch W, Escher BI. 2012. Mixture toxicity revisited from a toxicogenomic perspective. Environ Sci Technol. 46(5):2508–2522. doi:10.1021/es2038036.
Arakane Y, Baguinon MC, Jasrapuria S, Chaudhari S, Doyungan A, Kramer KJ, Muthukrishnan S, Beeman RW. 2011. Both UDP N-acetylglucosamine pyrophosphorylases of Tribolium castaneum are critical for molting, survival and fecundity. Insect Biochem Mol Biol. 41(1):42–50. doi:10.1016/j.ibmb.2010.09.011. http://dx.doi.org/10.1016/j.ibmb.2010.09.011.
Arakane Y, Muthukrishnan S, Kramer KJ, Specht CA, Tomoyasu Y, Lorenzen MD, Kanost M, Beeman RW. 2005. The Tribolium chitin synthase genes TcCHS1 and TcCHS2 are specialized for synthesis of epidermal cuticle and midgut peritrophic matrix. Insect Mol Biol. 14(5):453–463. doi:10.1111/j.1365-2583.2005.00576.x.
Ayali A. 2009. The role of the arthropod stomatogastric nervous system in moulting behaviour and ecdysis. J Exp Biol. 212(4):453–459. doi:10.1242/jeb.023879.
Beyer J, Petersen K, Song Y, Ruus A, Grung M, Bakke T, Tollefsen KE. 2014. Environmental risk assessment of combined effects in aquatic ecotoxicology: A discussion paper. Mar Environ Res. 96:81–91. doi:10.1016/j.marenvres.2013.10.008. http://dx.doi.org/10.1016/j.marenvres.2013.10.008.
Calcott PH, Fatig RO. 1984. Inhibition of Chitin metabolism by Avermectin in susceptible Organisms. J Antibiot (Tokyo). 37(3):253–259. doi:10.7164/antibiotics.37.253.
Camp AA, Funk DH, Buchwalter DB. 2014. A stressful shortness of breath: Molting disrupts breathing in the mayfly Cloeon dipterum. Freshw Sci. 33(3):695–699. doi:10.1086/677899.
Chen Jie, Tang B, Chen H, Yao Q, Huang X, Chen Jing, Zhang D, Zhang W. 2010. Different functions of the insect soluble and membrane-bound trehalase genes in chitin biosynthesis revealed by RNA interference. PLoS One. 5(4). doi:10.1371/journal.pone.0010133.
Chen X, Tian H, Zou L, Tang B, Hu J, Zhang W. 2008. Disruption of Spodoptera exigua larval development by silencing chitin synthase gene A with RNA interference. Bull Entomol Res. 98(6):613–619. doi:10.1017/S0007485308005932.
Cohen E. 1982. In vitro chitin synthesis in an insect: formation and structure of microfibrils. Eur J Cell Biol. 26(2):289–294.
Cohen E. 2001. Chitin synthesis and inhibition: A revisit. Pest Manag Sci. 57(10):946–950. doi:10.1002/ps.363.
Cohen E, Casida JE. 1982. Properties and inhibition of insect integumental chitin synthetase. Pestic Biochem Physiol. 17(3):301–306. doi:10.1016/0048-3575(82)90141-9.
Cohen E, Casida JE. 1990. Insect and Fungal Chitin Synthetase Activity: Specificity of Lectins as Enhancers and Nucleoside Peptides as Inhibitors. Pestic Biochem Physiol. 37(3):249–253. doi:10.1016/0048-3575(90)90131-K.
Endo A, Kakiki K, Misato T. 1970. Mechanism of action of the antifugal agent polyoxin D. J Bacteriol. 104(1):189–196. doi:10.1128/jb.104.1.189-196.1970.
Gelman DB, Borkovec AB. 1986. The pharate adult clasper as a tool for measuring chitin synthesis and for identifying new chitin synthesis inhibitors. Comp Biochem Physiol Part C, Comp. 85(1):193–197. doi:10.1016/0742-8413(86)90073-3.
Gijswijt MJ, Deul DH, de Jong BJ. 1979. Inhibition of chitin synthesis by benzoyl-phenylurea insecticides, III. Similarity in action in Pieris brassicae (L.) with Polyoxin D. Pestic Biochem Physiol. 12(1):87–94. doi:10.1016/0048-3575(79)90098-1.
Kuwano E, Cohen E. 1984. The use of a Tribolium chitin synthetase assay in studying the effects of benzimidazoles with a terpene moiety and related compounds. Agric Biol Chem. 48(6):1617–1620. doi:10.1080/00021369.1984.10866362.
LaLone, C.A., Villeneuve, D.L., Lyons, D., Helgen, H.W., Robinson, S.L., Swintek, J.A., Saari, T.W., Ankley, G.T., 2016. Sequence alignment to predict across species susceptibility (seqapass): A web-based tool for addressing the challenges of cross-species extrapolation of chemical toxicity. Toxicol. Sci. 153, 228–245. https://doi.org/10.1093/toxsci/kfw119
LeBlanc GA. 2007. Crustacean endocrine toxicology: A review. Ecotoxicology. 16(1):61–81. doi:10.1007/s10646-006-0115-z.
Li T, Chen J, Fan X, Chen W, Zhang W. 2017. MicroRNA and dsRNA targeting chitin synthase A reveal a great potential for pest management of the hemipteran insect Nilaparvata lugens. Pest Manag Sci. 73(7):1529–1537. doi:10.1002/ps.4492.
Liu X, Li F, Li D, Ma E, Zhang W, Zhu KY, Zhang J. 2013. Molecular and functional analysis of UDP-N-acetylglucosamine Pyrophosphorylases from the Migratory Locust, Locusta migratoria. PLoS One. 8(8). doi:10.1371/journal.pone.0071970.
Losey JE, Vaughan M. 2006. The economic value of ecological services provided by insects. Bioscience. 56(4):311–323. doi:10.1641/0006-3568(2006)56[311:TEVOES]2.0.CO;2.
Lukens RJ, Sisler HD. 1958. 2-Thiazolidinethione-4-carboxylic acid from the reaction of captan with cysteine. Science (80- ). 127(3299):650. doi:10.1126/science.127.3299.650.
Merzendorfer H, Kim HS, Chaudhari SS, Kumari M, Specht CA, Butcher S, Brown SJ, Robert Manak J, Beeman RW, Kramer KJ, et al. 2012. Genomic and proteomic studies on the effects of the insect growth regulator diflubenzuron in the model beetle species Tribolium castaneum. Insect Biochem Mol Biol. 42(4):264–276. doi:10.1016/j.ibmb.2011.12.008. http://dx.doi.org/10.1016/j.ibmb.2011.12.008.
Merzendorfer H, Zimoch L. 2003. Chitin metabolism in insects: structure, function and regulation of chitin synthases and chitinases. J Exp Biol. 206(24):4393 LP – 4412. doi:10.1242/jeb.00709. http://jeb.biologists.org/content/206/24/4393.abstract.
Mohammed AMA, DIab MR, Abdelsattar M, Khalil SMS. 2017. Characterization and RNAi-mediated knockdown of Chitin Synthase A in the potato tuber moth, Phthorimaea operculella. Sci Rep. 7(1):1–12. doi:10.1038/s41598-017-09858-y. http://dx.doi.org/10.1038/s41598-017-09858-y.
Muthukrishnan S, Merzendorfer H, Arakane Y, Kramer KJ. 2012. Chitin Metabolism in Insects. Elsevier B.V. http://dx.doi.org/10.1016/B978-0-12-384747-8.10007-8.
New Zealand Environmental Protection Authority. 2015. Application for approval to import ESTEEM for release. https://www.epa.govt.nz/assets/FileAPI/hsno-ar/APP202334/fbce9a39e6/APP202334-APP202334-Staff-Report-Final-updated.pdf.
Osada H. 2019. Discovery and applications of nucleoside antibiotics beyond polyoxin. J Antibiot (Tokyo). 72(12):855–864. doi:10.1038/s41429-019-0237-1. http://dx.doi.org/10.1038/s41429-019-0237-1.
Passano LM. 1961. The regulation of crustacean metamorphosis. Integr Comp Biol. 1(1):89–95. doi:10.1093/icb/1.1.89.
Reynolds SE. 1987. The cuticle, growth and moulting in insects: The essential background to the action of acylurea insecticides. Pestic Sci. 20(2):131–146. doi:10.1002/ps.2780200207.
Seastedt TR, Crossley DA. 1984. Influence of on arthropods ecosystems. Bioscience. 34(3):157–161.
Shang F, Xiong Y, Xia WK, Wei DD, Wei D, Wang JJ. 2016. Identification, characterization and functional analysis of a chitin synthase gene in the brown citrus aphid, Toxoptera citricida (Hemiptera, Aphididae). Insect Mol Biol. 25(4):422–430. doi:10.1111/imb.12228.
Shi JF, Xu QY, Sun QK, Meng QW, Mu LL, Guo WC, Li GQ. 2016. Physiological roles of trehalose in Leptinotarsa larvae revealed by RNA interference of trehalose-6-phosphate synthase and trehalase genes. Insect Biochem Mol Biol. 77:52–68. doi:10.1016/j.ibmb.2016.07.012.
Song Y, Evenseth LM, Iguchi T, Tollefsen KE. 2017b. Release of chitobiase as an indicator of potential molting disruption in juvenile Daphnia magna exposed to the ecdysone receptor agonist 20-hydroxyecdysone. J Toxicol Environ Heal - Part A Curr Issues. 80(16–18):954–962. doi:10.1080/15287394.2017.1352215. https://doi.org/10.1080/15287394.2017.1352215.
Song Y, Villeneuve DL, Toyota K, Iguchi T, Tollefsen KE. 2017a. Ecdysone Receptor Agonism Leading to Lethal Molting Disruption in Arthropods: Review and Adverse Outcome Pathway Development. Environ Sci Technol. 51(8):4142–4157. doi:10.1021/acs.est.7b00480.
Tellam RL, Eisemann C. 2000. Chitin is only a minor component of the peritrophic matrix from larvae of Lucilia cuprina. Insect Biochem Mol Biol. 30(12):1189–1201. doi:10.1016/S0965-1748(00)00097-7.
Tellam RL, Vuocolo T, Johnson SE, Jarmey J, Pearson RD. 2000. Insect chitin synthase. cDNA sequence, gene organization and expression. Eur J Biochem. 267(19):6025–6043. doi:10.1046/j.1432-1327.2000.01679.x.
Turnbull IF, Howells AJ. 1982. Effects of several larvicidal compounds on chitin biosynthesis by isolated larval integuments of the sheep blowfly Lucilia cuprina. Aust J Biol Sci. 35(5):491–504. doi:10.1071/BI9820491.
Uhl G, Zimmer SM, Renner D, Schneider JM. 2015. Exploiting a moment of weakness: Male spiders escape sexual cannibalism by copulating with moulting females. Sci Rep. 5(July):1–7. doi:10.1038/srep16928.
Vincent JFV, Wegst UGK. 2004. Design and mechanical properties of insect cuticle. Arthropod Struct Dev. 33(3):187–199. doi:10.1016/j.asd.2004.05.006.
Wang Y, Fan HW, Huang HJ, Xue J, Wu WJ, Bao YY, Xu HJ, Zhu ZR, Cheng JA, Zhang CX. 2012. Chitin synthase 1 gene and its two alternative splicing variants from two sap-sucking insects, Nilaparvata lugens and Laodelphax striatellus (Hemiptera: Delphacidae). Insect Biochem Mol Biol. 42(9):637–646. doi:10.1016/j.ibmb.2012.04.009. http://dx.doi.org/10.1016/j.ibmb.2012.04.009.
Wang Z, Yang H, Zhou C, Yang WJ, Jin DC, Long GY. 2019. Molecular cloning, expression, and functional analysis of the chitin synthase 1 gene and its two alternative splicing variants in the white-backed planthopper, Sogatella furcifera (Hemiptera: Delphacidae). Sci Rep. 9(1):1–14. doi:10.1038/s41598-018-37488-5. http://dx.doi.org/10.1038/s41598-018-37488-5.
Yang WJ, Xu KK, Cong L, Wang JJ. 2013. Identification, mRNA expression, and functional analysis of chitin synthase 1 gene and its two alternative splicing variants in oriental fruit fly, Bactrocera dorsalis. Int J Biol Sci. 9(4):331–342. doi:10.7150/ijbs.6022.
Ye C, Jiang Y Di, An X, Yang L, Shang F, Niu J, Wang JJ. 2019. Effects of RNAi-based silencing of chitin synthase gene on moulting and fecundity in pea aphids (Acyrthosiphon pisum). Sci Rep. 9(1):1–10. doi:10.1038/s41598-019-39837-4. http://dx.doi.org/10.1038/s41598-019-39837-4.
Zhai Y, Fan X, Yin Z, Yue X, Men X, Zheng L, Zhang W. 2017. Identification and Functional Analysis of Chitin Synthase A in Oriental Armyworm, Mythimna separata. Proteomics. 17(21):1–11. doi:10.1002/pmic.201700165.
Zhang J, Liu X, Zhang Jianqin, Li D, Sun Y, Guo Y, Ma E, Zhu KY. 2010. Silencing of two alternative splicing-derived mRNA variants of chitin synthase 1 gene by RNAi is lethal to the oriental migratory locust, Locusta migratoria manilensis (Meyen). Insect Biochem Mol Biol. 40(11):824–833. doi:10.1016/j.ibmb.2010.08.001. http://dx.doi.org/10.1016/j.ibmb.2010.08.001.
Zhang X, Yan Zhu K. 2013. Biochemical characterization of chitin synthase activity and inhibition in the African malaria mosquito, Anopheles gambiae. Insect Sci. 20(2):158–166. doi:10.1111/j.1744-7917.2012.01568.x.
Zhang X, Zhang J, Zhu KY. 2010. Chitosan/double-stranded RNA nanoparticle-mediated RNA interference to silence chitin synthase genes through larval feeding in the African malaria mosquito (Anopheles gambiae). Insect Mol Biol. 19(5):683–693. doi:10.1111/j.1365-2583.2010.01029.x.
Zhu KY, Heise S, Zhang J, Anderson TD, Starkey SR. 2007. Comparative Studies on Effects of Three Chitin Synthesis Inhibitors on Common Malaria Mosquito (Diptera: Culicidae). J Med Entomol. 44(6):1047–1053. doi:10.1093/jmedent/44.6.1047.
Zhuo W, Fang Y, Kong L, Li X, Sima Y, Xu S. 2014. Chitin synthase A: A novel epidermal development regulation gene in the larvae of Bombyx mori. Mol Biol Rep. 41(7):4177–4186. doi:10.1007/s11033-014-3288-1.